Candidate Homo sapiens genes, from OCR of the figure and alias matching: DKK3, MIR1303, TLN1, SFRP1, CLDN8

Caption: miR-1303 regulates cancer progression through targeting multiple genes across distinct cancer types. In prostate cancer, miR-1303 downregulates DKK3, relieving inhibition of the Wnt/β-catenin signaling pathway, thereby promoting tumor progression. In liver cancer, miR-1303 suppresses TLN1, leading to enhanced proliferation, migration, and invasion of cancer cells. In gastric cancer, miR-1303 targets CLDN18, reducing cell adhesion and increasing tumor invasiveness. In neuroblastoma, miR-1303 inhibits both GSK3β and SFRP1, facilitating cancer cell proliferation. This figure illustrates the oncogenic role of miR-1303 via its tissue-specific molecular targets
Paper: MicroRNA-1303 in cancer pathogenesis and therapy: clinical implications for biomarker development and targeted treatment strategies. Lingzi Zheng, et al. Cancer Cell Int. 2025;25(NA). PMC12247361, F2
Pathway figure: miR-1303 regulates cancer progression through targeting multiple genes across distinct cancer types
